# Signaling by Adrenomedullin
Organism: Homo sapiens
Source: CellPhoneDB v5

Ligand -> receptor pairs (+ joins subunits):
- ADM -> RAMP3 (ligand-receptor)
- ADM -> RAMP3+CALCRL+GPER1 (ligand-receptor)
- ADM2 -> CALCRL+RAMP2 (ligand-receptor)
- ADM2 -> RAMP3+CALCRL+GPER1 (ligand-receptor)

Ligand-side genes: ADM (Pro-adrenomedullin); ADM2 (Protein ADM2)
Receptor genes: CALCRL (Calcitonin gene-related peptide type 1 receptor); GPER1 (G protein-coupled estrogen receptor 1); RAMP2 (Receptor activity-modifying protein 2); RAMP3 (Receptor activity-modifying protein 3)